Relations of Homo sapiens PTBP3 in Comparative Toxicogenomics Database, through Pathway Commons
Pathway Commons computed the links between genes from records about chemicals. Many just mean that two genes share a chemical or a treatment in the cited papers.

PTBP3 has its expression controlled by INS [PMID 28628672].
PTBP3 is affected by 2,4,6-tribromophenol [PMID 31675489]; 2,4-dibromophenyl 2,4,6-tribromophenyl ether [PMID 31675489]; 3',5'-cyclic UMP; 3,3',5,5'-tetrabromobisphenol A [PMID 31675489]; 3-isobutyl-1-methyl-7H-xanthine [PMID 28628672]; 4,4'-sulfonyldiphenol [PMID 34186270]; Arsenic Trioxide [PMID 17258074]; Delta(9)-tetrahydrocannabinol [PMID 29691375]; FR900359 [PMID 37730182]; aflatoxin B1 [PMID 20106945, 21641981, 27153756]; alpha phellandrene [PMID 25075043]; aristolochic acid A [PMID 33212167]; benzo[a]pyrene diol epoxide I [PMID 19150397, 20018196, 26238291]; bisphenol A [PMID 31675489, 33376534, 34186270]; bisphenol F [PMID 28628672]; caffeine [PMID 35688186]; cisplatin [PMID 27392435]; cobalt dichloride [PMID 19320972, 19376846]; copper(II) sulfate [PMID 19549813]; cyclosporin A [PMID 25562108]; decabromodiphenyl ether [PMID 31675489]; dexamethasone [PMID 28628672]; doxorubicin [PMID 29803840]; ethyl methanesulfonate [PMID 23649840]; formaldehyde [PMID 23649840].
PTBP3 is affected by geldanamycin [PMID 26705709]; indometacin [PMID 28628672]; ivermectin [PMID 32959892]; methyl methanesulfonate [PMID 23649840]; methylmercury chloride [PMID 28001369]; nickel atom [PMID 25583101]; ribonucleotide; vorinostat [PMID 27188386].